# Nab1 (Ngfi-A binding protein 1)

Organism: Mus musculus
Source: TRRUST v2
Content: regulatory links found by sentence-based text mining and checked by hand

Repressed targets (3):
- Egr1 (early growth response 1): PMID 7624335
- Lhb (luteinizing hormone beta): PMID 10319325
- Egr2 (early growth response 2): PMID 7624335

Targets, direction not stated (1):
- Ifngr1 (interferon gamma receptor 1): PMID 23935197
